CNTRL
Type: protein
Organism: Homo sapiens
Identifier: Q7Z7A1
Protein name: Centriolin

Curated causal relations that act on it:
HOOK2 (Protein Hook homolog 2) up-regulates CNTRL by binding.
  Evidence (PMID 17140400; Homo sapiens): Hook2 localizes to the centrosome, binds directly to centriolin/cep110 and contributes to centrosomal function